A biosynthetic gene cluster
Organism: Streptomyces sp. CT34 (NCBI taxon 1553907)
Biosynthetic class: ribosomal, RiPP
Locus: NZ_KN708638.1, positions 4621760-4630230
Annotation: completeness unknown, quality questionable.

Genes, in cluster order
- RZ84_RS20230 (WP_043265479.1; 63 aa, + strand): hypothetical protein
- RZ84_RS20235 (WP_052230046.1; 616 aa, + strand): ABC transporter ATP-binding protein. predicted role: transport
- RZ84_RS20240 (WP_043270372.1; 494 aa, + strand): NAD(P)/FAD-dependent oxidoreductase. predicted role: biosynthetic, additional
- RZ84_RS20245 (WP_107068144.1; 252 aa, + strand): class I SAM-dependent methyltransferase. predicted role: biosynthetic, additional; EC 2.1.-.-
- RZ84_RS36830 (WP_078893998.1; 115 aa, + strand): transposase
- RZ84_RS20250 (113 aa, + strand): hypothetical protein. predicted role: biosynthetic, additional; Derived by automated computational analysis using gene prediction method: Protein Homology.; domains PF00561, Abhydrolase_6
- RZ84_RS35120 (WP_241777778.1; 278 aa, + strand): alpha/beta hydrolase. predicted role: biosynthetic, additional; domain order Thioesterase
- RZ84_RS20255 (74 aa, + strand): hypothetical protein. Derived by automated computational analysis using gene prediction method: Protein Homology.
- RZ84_RS35125 (WP_052230048.1; 195 aa, + strand): hypothetical protein. predicted role: biosynthetic; domains cypI
- RZ84_RS20260 (63 aa, + strand): hypothetical protein. predicted role: biosynthetic; Derived by automated computational analysis using gene prediction method: Protein Homology.; domains cypI
- RZ84_RS20265 (WP_043265481.1; 65 aa, + strand): linaridin family RiPP. predicted role: biosynthetic; domains cypemycin
- RZ84_RS20270 (WP_043265482.1; 284 aa, + strand): hypothetical protein

References: PMID 26256511

This cluster makes legonaridin (MIBiG BGC0001188).

Compounds
- legonaridin